IOC4 (SGD:S000004647)
Organism: Saccharomyces cerevisiae S288C
Type: Gene Ontology causal activity model

Annotated activities:
- IOC4 acts in chromatin remodeling [PMID 12482963]
- IOC4 acts in sister chromatid cohesion [PMID 27185881]
Other statements:
- IOC4 (contributes to ATP hydrolysis activity) [PMID 12482963]
- IOC4 (contributes to DNA binding) [PMID 12482963]
- IOC4 (part of Isw1b complex) [PMID 12482963]